Regulator: USP36 (ubiquitin specific peptidase 36)
Species: Homo sapiens
Database: CollecTRI2
Regulator class: candidate transcription cofactor
Content: signed links from curated resources and from text mining of abstracts (ExTRI2); counts in brackets are statements of an increase or a decrease

Activated targets (11):
- ATG14 (autophagy related 14): ExTRI2 (2 up, 0 down); PMID 31550441
- BECN1 (beclin 1): ExTRI2; PMID 31550441
- CEP63 (centrosomal protein 63): ExTRI2; PMID 35989368
- DHX33 (DEAH-box helicase 33): ExTRI2; PMID 29273634
- FBL (fibrillarin rRNA 2'-O-methyltransferase): ExTRI2; PMID 19679658, 19208757
- HNRNPH1 (heterogeneous nuclear ribonucleoprotein H1): ExTRI2; PMID 35133629
- KLF5 (KLF transcription factor 5): ExTRI2; PMID 33437365
- MYC (MYC proto-oncogene, bHLH transcription factor): ExTRI2 (2 up, 0 down); PMID 25775507, 30975468
- PPME1 (protein phosphatase methylesterase 1): ExTRI2; PMID 29577269
- ROBO1 (roundabout guidance receptor 1): ExTRI2; PMID 34369900
- YAP1 (Yes1 associated transcriptional regulator): ExTRI2; PMID 36470870

Repressed targets (2):
- CDKN1A (cyclin dependent kinase inhibitor 1A): ExTRI2 (0 up, 2 down); PMID 29274341
- SOD2 (superoxide dismutase 2): ExTRI2; PMID 21268071

Targets with no sign in the literature, given a positive sign by the database's default rules (6):
- ALKBH5 (alkB homolog 5, RNA demethylase): ExTRI2; PMID 36239338
- DGCR8 (DGCR8 microprocessor complex subunit): ExTRI2; PMID 36950067
- EZH2 (enhancer of zeste 2 polycomb repressive complex 2 subunit): ExTRI2; PMID 31434700
- MYCN (MYCN proto-oncogene, bHLH transcription factor): ExTRI2; PMID 34056606
- PKM (pyruvate kinase M1/2): ExTRI2; PMID 36305548
- SOX9 (SRY-box transcription factor 9): ExTRI2; PMID 29533783
